MNXR206306: reaction in the MetaNetX namespace

Reaction: R total 2 position (MNXM1563867) + PE(12:0/0:0) (MNXM32692) = 1,2-distearoylphosphatidylethanolamine (MNXM733922) + H2O (WATER)
Not balanced or not checked.
Compounds:
- R total 2 position (MNXM1563867; vmhM:Rtotal2), CO2*, charge -1, SMILES [*]C(=O)[O-]
- PE(12:0/0:0) (MNXM32692; chebi:168574), C17H36NO7P, charge 0, SMILES CCCCCCCCCCCC(=O)OC[C@@H](O)COP(=O)(O)OCCN
- 1,2-distearoylphosphatidylethanolamine (MNXM733922; chebi:47764), C41H82NO8P, charge 0, SMILES CCCCCCCCCCCCCCCCCC(=O)OCC(COP(=O)(O)OCCN)OC(=O)CCCCCCCCCCCCCCCCC
- H2O (WATER; mnx:WATER), H2O, charge 0, SMILES [H]O[H]

The same reaction in each source database:
- VMH PEDH12_HSPLA2: Water + phosphatidylethanolamine => h + R total 2 position + 1-Didecanoylglycerophosphoethanolamine (C12:0 Pe)
